fucoidan degradation locus of Rhodopirellula sp. SWK7 (PUL0776)
============================================================

Experimentally studied polysaccharide utilization locus (dbCAN-PUL).
Substrate: fucoidan
Direction: degradation
Organism: Rhodopirellula sp. SWK7
Genome: CAWLDL010000001.1, 8830237-8876736
Loci: 
Evidence: RNA-seq, differential gene expression, HPAEC-PAD, SDS-PAGE, para-hydroxybenzoic acid (PAHBAH) assay, reducing-sugar assay, Carbohydrate Polyacrylamide Gel Electrophoresis (C-PAGE), enzyme activity assay 
PMID: 39738071
CAZyme families: CE19|CBM51,CE20,GH115,GH116,GH117|GH117,GH29,GH95
Paper: Mechanisms of recalcitrant fucoidan breakdown in marine Planctomycetota. 39738071, Nat Commun. 2024 Dec 30;15(1):10906. doi: 10.1038/s41467-024-55268-w.

Marine brown algae produce the highly recalcitrant polysaccharide fucoidan, contributing to long-term oceanic carbon storage and climate regulation. Fucoidan is degraded by specialized heterotrophic bacteria, which promote ecosystem function and global carbon turnover using largely uncharacterized mechanisms. Here, we isolate and study two Planctomycetota strains from the microbiome associated with the alga Fucus spiralis, which grow efficiently on chemically diverse fucoidans. One of the strains appears to internalize the polymer, while the other strain degrades it extracellularly. Multi-omic approaches show that fucoidan breakdown is mediated by the expression of divergent polysaccharide utilization loci, and endo-fucanases of family GH168 are strongly upregulated during fucoidan digestion. Enzymatic assays and structural biology studies reveal how GH168 endo-fucanases degrade various fucoidan cores from brown algae, assisted by auxiliary hydrolytic enzymes. Overall, our results provide insights into fucoidan processing mechanisms in macroalgal-associated bacteria.

Genes in order:

CAWLDL010000001_1, 1-975 (+): CAZyme, GH117 + GH117
CAWLDL010000001_2, 1446-2615 (+)
CAWLDL010000001_3, 2793-5282 (+): CAZyme, GH95
CAWLDL010000001_4, 5442-8831 (+): CAZyme, GH116
CAWLDL010000001_5, 9078-10556 (+)
CAWLDL010000001_6, 10679-10771 (-)
CAWLDL010000001_7, 10854-12233 (+): CAZyme, CE20
CAWLDL010000001_8, 12512-13789 (+)
CAWLDL010000001_9, 14454-14732 (-)
CAWLDL010000001_10, 14901-15503 (+)
CAWLDL010000001_11, 15676-15993 (-)
CAWLDL010000001_12, 16099-18066 (+): CAZyme, GH95
CAWLDL010000001_13, 18169-18930 (-)
CAWLDL010000001_14, 19207-20151 (-)
CAWLDL010000001_15, 20377-21744 (+)
CAWLDL010000001_16, 21904-23028 (-)
CAWLDL010000001_17, 23053-23913 (-)
CAWLDL010000001_18, 23910-24491 (-): signal transduction protein, TetR_N
CAWLDL010000001_19, 24657-26741 (+)
CAWLDL010000001_20, 26732-26887 (-)
CAWLDL010000001_21, 26911-31188 (-): CAZyme, GH95
CAWLDL010000001_22, 31628-31960 (-)
CAWLDL010000001_23, 32009-34684 (-): CAZyme, GH95
CAWLDL010000001_24, 34762-36189 (-)
CAWLDL010000001_25, 36341-38278 (-): CAZyme, CE19 + CBM51
CAWLDL010000001_26, 38889-38996 (-)
CAWLDL010000001_27, 39215-40717 (-)
CAWLDL010000001_28, 40865-42091 (-): CAZyme, GH29
CAWLDL010000001_29, 42365-42637 (+)
CAWLDL010000001_30, 42618-44951 (-): CAZyme, GH115
CAWLDL010000001_31, 44993-45166 (-)
CAWLDL010000001_32, 45259-46500 (-): signal transduction protein, SBP_bac_10